MNXR177624: Q-insertase

Reaction: 7-aminomethyl-7-carbaguanine + Guanine34-in-tRNA-with-GUN-anticodon = a 7-aminomethyl-7-deazaguanosine34 in tRNA + guanine
Mass and charge balanced.
Compounds:
- 7-aminomethyl-7-carbaguanine (MNXM1104395; chebi:58703), C7H10N5O, charge 1, SMILES NC1=NC2=C(C(=O)N1)C(C[NH3+])=CN2
- Guanine34-in-tRNA-with-GUN-anticodon (MNXM526143; seedM:cpd27201), C10H11N5O11P2*2, charge -2, SMILES [*]OP(=O)([O-])OC[C@H]1O[C@@H](N2C=NC3=C2N=C(N)NC3=O)[C@H](O)[C@@H]1OP(=O)([O-])O[*]
- a 7-aminomethyl-7-deazaguanosine34 in tRNA (MNXM13191; metacycM:tRNA-with-7-aminomethyl-7-deazaguanine), C12H16N5O11P2*2, charge -1, SMILES [*]OP(=O)([O-])OC[C@H]1O[C@@H](N2C=C(C[NH3+])C3=C2N=C(N)NC3=O)[C@H](O)[C@@H]1OP(=O)([O-])O[*]
- guanine (MNXM733114; chebi:16235), C5H5N5O, charge 0, SMILES NC1=NC2=C(N=CN2)C(=O)N1
EC numbers: 2.4.2.29 (tRNA-guanosine(34) preQ1 transglycosylase)

The same reaction in each source database:
- ModelSEED rxn25987 (Q-insertase; RXN0-1321.c; TGT; [tRNA]-guanine:queuine tRNA-D-ribosyltransferase; guanine insertion enzyme; guanine, queuine-tRNA transglycosylase; queuine tRNA-ribosyltransferase; queuine transfer ribonucleate ribosyltransferase; tRNA guanine transglycosidase; tRNA transglycosylase; tRNA-guanine transglycosylase; tRNA-guanine:queuine tRNA-D-ribosyltransferase; transfer ribonucleate glycosyltransferase; transfer ribonucleic acid guanine transglycosylase): 7-Aminomethyl-7-carbaguanine + Guanine34-in-tRNA-with-GUN-anticodon = Guanine + tRNA-with-7-aminomethyl-7-deazaguanine
